Pathway figure: Cytokine signalling through the Janus kinase pathway
Paper: Molecular Structure and Function of Janus Kinases: Implications for the Development of Inhibitors. Alba Garrido-Trigo, et al. J Crohns Colitis. 2020 Aug;14(Suppl 2):S713-S724. PMC7395311, F2
Candidate Homo sapiens genes, from OCR of the figure and alias matching: JAK1, JAK2, JAK3, TYK2, STAT1, STAT5A, STAT6, STAT2, STAT3, STAT4, STAT5B

Caption: Overview of cytokine signalling through the Janus kinase pathway. Cytokines bind to homodimeric or heterodimeric receptors, after ligand stimulation receptors undergo conformational changes and bring JAKs into proximity which each other. JAKs trans/auto phosphorylate each other and the receptor, allowing STATS to bind to the receptor. Subsequently JAKs phosphorylate STATS, allowing them to dimerise and translocate to the nucleus to regulate gene transcription.
